Possible Homo sapiens genes, matched automatically to the figure's text: AGO2

Caption: Biosynthetic pathway of CoQ10 in bacteria. Schematic showing the pathway of metabolic precursors leading to the formation of para-hydroxybenzoic acid moiety, the 10-isoprenoid tail, and the final CoQ10 product.
Paper: Phosphate limitation increases coenzyme Q10 production in industrial Rhodobacter sphaeroides HY01. Lu Zhang, et al. Synth Syst Biotechnol. 2019 Dec;4(4):212-219. PMC6909082, F1
Pathway figure: Biosynthetic pathway of CoQ10 in bacteria
